Curated chemical-gene interactions, Comparative Toxicogenomics Database (part 1 of 5)
Organism: Mus musculus

The compound results in decreased expression of mRNA:
- Adamts4, Agmat, Aldh1a2, Aqp1, Arg2, Asf1b, Aurka, Aurkb, Bax, Birc5, C1ra, C4bp, Cables1, Ccdc163, Ccna2, Ccnb1, Ccnb2, Ccng1, Cdc20, Cdc25b, Cdc25c, Cdca3, Cdk1, Cdkn2c, Cebpb, Cenpa, Cenph, Cenpm, Cenpw, Cep55, Chi3l1, Cit, Cks1b, Cks2, Cldn11, Col5a3, Col6a2, Cx3cl1, Cyp39a1, Ddit4, Ddx4, Dhfr, Dsn1, Ect2, Efna2, Ermap, Sack1d, Fanca, Fv1, Galr2, Gbp2, Gmnn, Gpsm2, Gpx1, Grb14, Gsdme, H1f0, H2az1, H2-T23, Has1, Haspin, Hmgb2, Hmgb3, Hoxa4, Hspa5, Igfbp3, Igsf9, Incenp, Isyna1, Itga7, Kalrn, Kcnk4, Kif20a, Kif23, Kpna2, Lbp, Lifr, Lmnb2, Loxl3, Lrrc17, Ltbp2, Mad2l1, Mcm10, Melk, Mest, Mgll, Mgmt, Mmp3, Mmp9, Mnd1, Mxra8, Mycn, Myd88, Ncapd2, Ndrg2, Nek2, Nfkbie, Nmb, Nppc, Nr1h4, Nts, P4hb, Pabir2, Pcp4, Pdia6, Pdlim4, Penk, Perp, Plk1, Plxnb3, Pmaip1, Poc1a, Pole, Pou3f1, Prdm1, Ptger3, Ptx3, Rac3, Racgap1, Rad18, Rad51, Rad51b, Rad54l, Rassf2, Reg3g, Relb, Rfc5, Rgs3, Rsad2, Rsph3a, Serpine2, Ska1, Slc16a2, Slc16a9, Slc27a3, Slc7a2, Smoc1, Snord123, Ssbp4, Stat1, Stat5a, Stmn1, Stom, Taok1, Tap1, Tbc1d8, Tgm1, Tgtp1, Thbs4, Tk1 (PMID 18929588)
- Tmprss15, Tnc, Tpx2, Trf, Trip13, Tro, Tyms, Ube2c, Unc45b, Vrk1, Zfp58, Zmynd10, Zwilch (PMID 18929588)
- Ablim1, Acadl, Ace, Acly, Adcy1, Adcy8, Adrb2, Akap12, Akap7, Alpl, Anapc4, Aopep, Asph, Atg12, Atp2a3, Atp5mc2, Atp5mc3, Atp5mg, Atp5pb, Atpaf1, Bcar1, Bhmt2, Birc6, Bmp1, Bmp5, Capn2, Casq2, Cdc14b, Cdc25a, Cfl2, Chuk, Cnr1, Cox17, Cox7a1, Cpt1a, Crhr1, Cryab, Ddc, Diablo, Dnajb1, Dnajc10, Dnajc2, Dnajc24, Dusp10, Dusp16, Dusp5, Egfr, Epha3, Epha8, Fis1, Flna, Fzd7, Fzr1, Gabarap, Gabarapl2, Gch1, Gmppa, Gnb1l, Gng11, Gng13, Gpd2, Gria4, Grid2, Grin2c, Grm1, Grm4, Homer3, Hspa14, Itga3, Itpr3, Kcnj10, Kcnj16, Kl, Mcl1, Ndufa11, Ndufab1, Ndufs6, Ndufs7, Nfkbib, Ntn1, Pak2, Pappa, Pcbd1, Pde1c, Pde3b, Pde5a, Pde9a, Pdgfd, Pdk1, Phkb, Pik3r3, Pkib, Plcb3, Plcb4, Plce1, Plch1, Plch2, Plxnb2, Pmm2, Polr2d, Polr3d, Ppp1r3a, Prdx3, Psen1, Psma2, Psma3, Psmd6, Psmd7, Ptch1, Ptpn2, Ptpn22, Ptprr, Pxn, Pygm, Rhoa, Rhob, Rhod, Rock2, Rps6ka1, Ryr1, Sdha, Sema4d, Sema4g, Slc1a6, Slc6a3, Slc8a2, Spp1, Surf1, Th, Timm8b, Tnfaip3, Tomm22, Trpc3, Tuba8, Ubash3b, Ube2d1, Ube2r2, Ube3b, Uchl3, Uqcr11, Usp1, Usp19, Wnt2b, Wnt7a (PMID 33053406)
- Ackr3, Adgre1, Adgre4, Adrb3, Bcl2a1b, Birc2, C3ar1, Calm3, Casp4, Cblb, Ccl6, Ccr1, Cd14, Cd86, Cdkn1a, Cdkn1c, Cdo1, Csf2rb2, Cxcl1, Cxcl2, Cxcr4, Cyp4v3, Dock2, Dusp1, Ffar2, Fn1, Ghr, Il1b, Il7r, Itgal, Itgav, Itgax, Kcnn4, Lhcgr, Mapk8, Mcoln2, P2ry10, Pak3, Pik3cg, Pik3r5, Prkar2b, Prkcb, Ptprc, Ptpre, Rap1a, Retn, Rgs1, Scn7a, Socs1, Syk, Tiam1, Tlr1, Tlr4, Tnfrsf1b, Tnfsf13b, Was (PMID 18191166)
- Adam12, Adamts16, Aspn, Col8a1, Cyp1b1, Dhrs3, Fst, Fzd1, Has2, Hdac2, Hs6st2, Ier3, Igf1, Il1rap, Inhba, Inhbb, Klf2, Mpo, Napb, Nbea, Nr4a1, Pdss1, Ppp1r3c, Prkd1, Prkg1, Ptgs2, Sema5a, Serpine1, Sfrp4, Snai2, St8sia5, Tacr1, Tgfb2, Thbs1, Vegfd (PMID 15894712)
- Gpx2, Selenof, Selenoh, Selenoi, Selenok, Selenom, Selenos (PMID 19429247)
- Gria1, Gria2, Gria3, Grin1, Grin2a, Grin2b (PMID 31708534)
- Cldn1, Cldn7, Ocln, Tjp1, Tjp2 (PMID 37442281)
- Cat, Sod1, Sod2 (PMID 33010264)
- Bad, Gzma (PMID 15345372)
- Fto (PMID 39405678)
- Mir133a-1 (PMID 27932253)
- Oxct1 (PMID 37955338)
- Timp2 (PMID 18296743)

The compound results in increased expression of mRNA:
- Adcy2, Adcy5, Add2, Adora2a, Adra1d, Adra2c, Adrb1, Akap5, Ar, Atg13, Atm, Bak1, Bmp3, Cacna1e, Calb1, Camk2a, Camk2b, Cbln3, Chrm1, Chrm3, Chrm4, Chrm5, Chrna4, Chrnb3, Dcc, Drd1, Drd2, Drd3, Drd5, Dusp18, Dusp26, Dusp6, Efna3, Efna5, Efnb1, Efnb2, Epha4, Epha5, Epha6, Epha7, Ephb6, Gli1, Glp1r, Gnal, Gnaz, Gng2, Gng4, Gng7, Gpr17, Gria2, Gria3, Grid1, Grik3, Grik5, Grin2b, Grip1, Grm3, Grm5, Grm8, Hdac9, Homer1, Hrh2, Hrh3, Hs3st4, Hs6st1, Htr1a, Htr1b, Htr1d, Htr1f, Htr2a, Htr2c, Htr4, Il1r2, Il36a, Itga4, Kalrn, Kcnj2, Kcnj4, L1cam, Lingo1, Lrrc4c, Mapk1, Mef2c, Mme, Mmp8, Myl4, Ngef, Ngf, Npy1r, Nrp1, Nrp2, Oprd1, Oprk1, Oprl1, Oprm1, P2ry12, Pak3, Pak6, Pde10a, Pde1a, Pde1b, Pde2a, Pde4a, Pde4b, Pde7b, Pde8a, Pde8b, Pdgfb, Pdgfc, Pdgfrb, Pik3cg, Pld1, Pld3, Plxna1, Plxna2, Plxnc1, Plxnd1, Pmch, Pnck, Polr2a, Ppp1r1b, Prkacb, Prkar2b, Prkca, Prkcb, Prkch, Prkcq, Ptk2b, Ptpn3, Ptpn5, Ptprn, Ptpro, Ptprs, Ptprt, Rap2b, Rapgef4, Rasgrp1, Rgs12, Rgs14, Rgs2, Rgs4, Rnd3, Robo2, Ryr3, Sardh, Sema3e, Sema4a, Sema4c, Sfrp2, Shmt2 (PMID 33053406)
- Slc17a8, Slc18a2, Slc1a1, Slc1a4, Slit1, Slit3, Smpdl3b, Syngap1, Th, Tnnt1, Unc5d, Vipr1, Wnt2, Wnt7b (PMID 33053406)
- Acyp2, Akr1c13, Casp3, Cat, Cd1d1, Clasrp, Cxcl14, Cxcl5, Cyb5a, Dhrs3, Dpp7, Dtna, Dusp4, Ecel1, Ephx1, Ephx2, Fabp12, Fabp3, Fbln7, Fgfbp1, Fhl4, Gc, Gdap1, Gkap1, Gsta3, Gsta4, Gstm1, Gstm7, Gsto1, Hacd4, Hsf4, Inmt, Krt13, Lrrc27, Ly6a, Ly6f, Lyrm1, Ms4a6c, Ncf2, Nrsn1, Odf2, Pcdh9, Pdk4, Pir, Pkp2, Plin4, Pllp, Pmaip1, Qpct, Renbp, Rida, Rragd, S100a3, Setd7, Sfrp4, Sfxn4, Sh3gl3, Slc24a3, Slc30a1, Sntg1, Sord, Spats1, Zcchc18, Zfp91 (PMID 18929588)
- Acta1, Actn2, Adra1b, Akt1, Arpc4, Baiap2, Cacng6, Calm1, Ccnd1, Ccnd2, Cldn4, Clic4, Csnk1d, Csnk1g2, Csrp1, Ctnnbip1, Cttn, Ddr1, Diaph1, Dnmt3a, Dusp14, Dusp7, Efna1, Efna4, F11r, Flnb, Fosl1, Fzd6, Gpd2, Hspb6, Ide, Irak3, Itga6, Jag2, Jam2, Map2k3, Map2k5, Map2k6, Map3k4, Ncor2, Nectin4, Pafah1b2, Pard6g, Pkp3, Prkaca, Prlr, Psen1, Ptprf, Qsox1, Stat3, Stmn1, Tgfb3, Tjp2, Tnfrsf12a, Wasf2 (PMID 18191166)
- Ahr, Aldh3a1, Arl6ip5, Cdk14, Celf2, Cyp1a1, Dnajb3, Dnmt3l, Ereg, Esd, Gclc, Gclm, Gpc1, H1f4, Hspa1a, Hspa1b, Hspa4l, Hspb1, Insr, Maff, Mt2, Plcb1, Ptprg, Sgcd, Sqstm1, Txnrd1 (PMID 15894712)
- Actg2, Col1a2, Col3a1, Cxcl1, Cxcl2, Il6, Mmp2, Mmp9, Tgfb1, Tnf (PMID 18296743)
- Agr2, Cyp2a4, Esr1, Hsd17b7, Krt19, Mt1, SPRR2A, Tff3 (PMID 18991936)
- Afp, Fgf2, Gsta2, Gstp1, Gstt1, Nqo1, Pcna (PMID 15345372)
- Arg1, Ass1, Cps1, Gls2, Otc (PMID 38703806)
- Cdkn1a, Cdkn2a, Cdkn2b, Mmp14, Tgfbr1 (PMID 33010264)
- Il1b, Myd88, Rhoa, Rock2, Tlr4 (PMID 37442281)
- Cebpa, Hif1a, Klf5, Pparg (PMID 15868481)
- Gpx1, Gpx3, Gpx4, Selenot (PMID 19429247)
- Mettl14, Mettl3, Mir106a, Mir20b (PMID 39405678)
- Mir27a, Mir27b, Mir29a, Mir29b-1 (PMID 27932253)
- Abcc4, Nfe2l1, Nfe2l2 (PMID 32980394)
- Atf4, Ddit3, Ppp1r15a (PMID 29109149)
- Mfn2, Oma1, Opa1 (PMID 24960579)
- Cyp4a14, Rps6kb1 (PMID 37955338)
- Hspa5, Slc38a2 (PMID 22215663)
- Dusp1 (PMID 11689710)
- EIF4BP1 (PMID 20589738)
- Gsta1 (PMID 19933842)
- Hmox1 (PMID 10473555)
- Mir190a (PMID 23396362)
- Mir21a (PMID 22387281)
- Myc (PMID 24457827)
- Ptgs2 (PMID 17450217)

The compound results in increased expression of protein:
- Abca8b, Abca9, Abcc9, Abi1, Adap2, Afg1l, Ago1, Aimp2, Akap1, Alg3, Alox5ap, Als2, Ano10, Ap2m1, Apoa2, Apom, Arfgap1, Asah2, Ascc3, Atp1b1, mt-Atp6, Bcas3, Bcl2l1, Bdh2, Bicd2, Blvra, Brap, Btbd1, Btbd9, Ca8, Cd300lg, Cdkn2aip, Cept1, Cfi, Chac2, Chd2, Cln5, Cnpy3, Commd4, Comtd1, Copa, Cops7b, Copz2, Crip2, Cyb5r1, Cyp2b9, Cyp2c38, Cyp4a12a, Cyp4a14, Cyp8b1, Dab2, Dazap1, Ddx39a, Dguok, Dhx15, Dhx32, Dis3, Dnajb12, Dnajc7, Dnph1, Dpf2, Dtd2, Dtymk, Dusp3, Eif2b1, Eif2s3x, Eif5, Elane, Eloc, Elovl2, Elp3, Epm2aip1, Erlin1, Evl, Exosc1, Exosc7, Farp2, Fbxo21, Fmo4, Fn3k, Fnbp1, Foxred1, Fscn1, Fubp1, Ggact, Gigyf2, Glb1l, Gmpr2, Gng12, Gosr2, Gpat3, Gpcpd1, Grb14, Grk2, Gstp1, Gtf2i, Gtf3c4, Gvin1, Hgs, Idi1, Igbp1, Iqgap1, Isg15, Isoc2b, Itpr1, Itsn2, Jagn1, Jmy, Kdm2b, Khnyn, Kif1c, Kif21a, Kif2a, Kifap3, Klc4, Ktn1, Lama3, Lamtor2, Larp4, Larp7, Ldlrap1, Lias, Lrrc8d, Lrrfip2, Lrsam1, Luc7l2, Lxn, Macroh2a2, Mapre3, Marchf6, Marf1, Micos13, Mob2, Mpp1, Mrpl21, Mrpl24, Mrpl38, Mrpl50, Mrpl53, Mrps12, Mrps17, Mrps30, Mrps33, Mrps7, Mrrf, Msh6, Msi2, Msln, Mtfp1, Mtif2 (PMID 37955338)
- Mup20, Myef2, Myh6, Myo5b, Naalad2, Nasp, Ncln, Ndufv2, Nectin2, Nfkb2, Nid2, Nme3, Nmnat1, Nnmt, Nostrin, Nt5dc1, Nup160, Nup188, Nup210, Nup54, Nup88, Nxf1, Ocln, Park7, Parp9, Parvb, Pck1, Pelp1, Pex6, Pf4, Pgap1, Phactr4, Phlda1, Pi4k2a, Pigk, Pigt, Pik3c2a, Pml, Pnp, Ppic, Ppil3, Ppp1r12a, Prelp, Prorsd1, Ptgis, Ptk2, Ptpn23, Pycr3, Qki, Qpctl, Rab14, Rab43, Ralb, Ranbp2, Rars2, Rbpms, Rbsn, Rcc1, Rdh14, Relch, Rilp, Rnf20, Rpl22, Rps6kb1, Rptor, Rraga, Rragc, Sars2, Sash1, Sat2, Scaf8, Scrib, Sdf4, Sel1l, Sf3a2, Sf3b4, Sh3bgrl3, Slc12a4, Slc7a2, Slirp, Sltm, Smpd1, Smyd5, Soat2, Spryd7, Sptb, Srsf5, Ssrp1, Stk3, Stx5a, Stx8, Stxbp1, Syne1, Tagln, Tamm41, Tars2, Tars3, Tat, Tbce, Tbck, Tcea3, Tcerg1, Tgtp2, Timmdc1, Tlcd1, Tmed2, Tmed5, Tmem109, Tmem11, Tmem120a, Tmem43, Tmpo, Tmtc3, Tmub1, Tom1l1, Tor1a, Trip4, Tsnax, Tut1, Tut7, Uap1l1, Ube3a, Ubxn6, Unc45a, Upf2, Usp15, Usp47, Vac14, Vtn, Wasf2, Wasl, Wdr45, Xpo4, Xpo5, Yipf6, Zfp207, Zfp608, Zng1, Zpr1 (PMID 37955338)
- Acta2, Arg1, Asl, Ass1, Col1a1, Col3a1, Cps1, Otc, Vim (PMID 38703806)
- Cdkn2a, Cxcl15, Glb1, Mettl14, Mettl3, Tgfb1, Wtap (PMID 39405678)
- Il1b, Il6, Rela, Rhoa, Rock2, Tnf (PMID 37442281)
- Atf4, Ddit3, EIF4BP1 (PMID 20589738)
- Bax, Calr, Capn2 (PMID 32443253)
- Gpx1, Gpx4, Txnrd1 (PMID 19429247)
- Hif1a, Hsf1, Hspa1b (PMID 20835880)
- Abcc4, Nfe2l2 (PMID 32980394)
- Cdkn1a, Gadd45a (PMID 23396362)
- Gclc, Gclm (PMID 19328227)
- H2ax, Mki67 (PMID 38563870)
- Ccnd1 (PMID 19059425)
- Cryab (PMID 15590893)
- Ero1a (PMID 35964836)
- Gsk3b (PMID 24457827)
- Hspa5 (PMID 25547999)
- Ppp1r15a (PMID 29109149)
- Ptgs2 (PMID 17450217)
- Sqstm1 (PMID 34929507)
- Zfand2a (PMID 16973439)

The compound results in decreased expression of protein:
- Aak1, Abcd1, Acin1, Acnat1, Acnat2, Acot11, Acot4, Acss3, Acta1, Actbl2, Adck5, Adipoq, Agmo, Ahsg, Aif1, Ammecr1l, Ank2, Anp32e, Atl2, Avl9, B2m, Bccip, Bhmt, Bloc1s3, Bnip3l, Btf3, C1qbp, Capg, Carhsp1, Vma22, Cd5l, Celf1, Chuk, Cnot9, Cnrip1, Coa3, Cog2, Commd5, Coq8b, mt-Co3, Cpsf3, Cstf1, Ctdsp1, Dag1, Dcps, Dgat2, Dhx36, Dipk2a, Dmd, Dnajc10, Dpysl3, Dtnb, Dusp28, Eefsec, Efr3a, Eif4a3, Eif4e2, Elmo3, Emc8, Emd, Esyt2, Exosc1, Ezr, F9, Fn1, Fn3krp, G3bp1, Gltpd2, Golga2, Gorasp1, Gsk3a, Guf1, Hccs, Hint3, Hmga1b, Hmgb2, Hnrnpul2, Hspa1b, Hydin, Ibtk, Idnk, Igkc, Inpp1, Inpp5f, Insr, Irf6, Irgq, Itih3, Itpka, Itsn1, Klkb1, Krr1, Lgals3, Llgl2, Lnpk, Lrp1b, Ltbp4, Luc7l, Lyar, Mad1l1, Mapkapk3, Marcks, Marcksl1, Meak7, Met, Metap1, Mgll, Micu1, Mlxipl, Mms19, Mprip, Mrpl32, Mrps16, Mrps18b, Msn, Msto1, Naa35, Nadsyn1, Nars2, Ndufv3, Nelfb, Nhp2, Nif3l1, Nudt9, Os9, Osbp, Otulin, Oxct1, Oxnad1, Pacsin3, Pds5b, Pex14, Pf4, Phka1, Phkb, Pi4ka, Pi4kb, Pkn1, Plekha7, Plin2, Plvap, Pnn, Polr2b, Polr2e, Ppp1r3b, Prkab1, Prkacb, Prkag1, Prkar1a, Prkra (PMID 37955338)
- Prmt5, Prodh2, Prpf4, Prpf6, Psmb8, Psmd10, Psme3, Psmf1, Psmg1, Ptpn3, Ptprd, Pycard, Rab32, Rabl3, Rac2, Rad23a, Rad50, Rai14, Rcn3, Rdh10, Rmnd1, Rnf114, Rpl29, Rpusd3, Rrp15, Selenos, Serpine2, Serpinh1, Sf3b5, Sfxn5, Shank3, Sigirr, Sigmar1, Slc67a1, Slc25a51, Slc38a3, Snap29, Snrpg, Spg21, Sphk2, Sptan1, Sptlc2, Srbd1, Srp14, Srpk2, Srrm1, St3gal4, Stk38, Sumo2, Tacc1, Tap1, Tap2, Tbc1d8b, Tcf25, Terf2, Tex2, Thoc1, Thop1, Timm29, Tiprl, Tm9sf2, Tmem38b, Tnpo2, Tom1, Tomm34, Tsc2, U2af1, Ube2d3, Ubl4a, Urb1, Vamp7, Vasp, Wdr91, Zbtb8os, Zc3h18, Znfx1 (PMID 37955338)
- Comt, Drd1, Drd2, Drd4, Drd5, Fto, Slc6a3, Th (PMID 29982692)
- Gria1, Gria2, Gria3, Grin1, Grin2a, Grin2b (PMID 31708534)
- Cldn1, Ocln, Tjp1 (PMID 37442281)
- Abcc1, Abcc5 (PMID 32980394)
- Ang, Rnh1 (PMID 23086926)
- Cat, Gsr (PMID 20096321)
- Timm17a, Timm23 (PMID 24315374)
- Akt1 (PMID 15276423)
- Bcl2 (PMID 32443253)
- Cdk6 (PMID 39405678)
- Cdkn1a (PMID 16739126)
- Ctsd (PMID 34929507)
- Phlpp1 (PMID 23396362)

The compound results in increased phosphorylation of protein:
- Mapk1, Mapk3, Mapk8, Mapk9 (PMID 19808956)
- Cav1, Cbl, Mapkapk2 (PMID 14511371)
- Lrrk2, Snca (PMID 33053406)
- Mtor, Rps6 (PMID 23396362)
- Akt1 (PMID 20835880)
- Eif2a (PMID 15684421)
- Eif2ak3 (PMID 32443253)
- Eif2s1 (PMID 23086926)
- Jun (PMID 19059425)
- Rela (PMID 22387281)
- Rps6kb1 (PMID 22215663)
- Zfp36 (PMID 15014438)

The compound affects the expression of mRNA:
- Camk4, Camkk2, Htr7, Itpr1, Napepld, Prkcd, Rgs16, Slc18a2, Unc5b, Vipr2 (PMID 33053406)
- Edn1, Mmp9, Serpine1, Vegfa (PMID 15738583)
- Acot4 (PMID 37955338)
- Tgfbr2 (PMID 33010264)

The compound results in increased activity of protein:
- Mapk1, Mapk3 (PMID 19059425)
- Casp3 (PMID 17520061)
- Casp7 (PMID 18316066)
- Hsf1 (PMID 20835880)
- Mpo (PMID 37442281)
- Nfe2l2 (PMID 25701757)
- Nqo1 (PMID 18474416)
- Nr1i3 (PMID 30203046)
- Rps6ka5 (PMID 11689710)
- Txnrd1 (PMID 19429247)

The compound affects the localization of protein:
- Hif1a, Hsf1, Hspa1b (PMID 20835880)
- Slc2a1, Slc2a4 (PMID 14511371)
- Ahr (PMID 15894712)
- Csnk1e (PMID 29109149)
- Nfe2l2 (PMID 19429247)

The compound results in decreased phosphorylation of protein:
- Mapk1, Mapk3, Mapk7 (PMID 25145660)
- Akt1 (PMID 17520061)
- Eif2s1 (PMID 29109149)
- Rps6kb1 (PMID 20589738)

The compound results in increased secretion of protein:
- Cxcl15, Il6, Tgfb1 (PMID 39405678)
- Tnf (PMID 9548797)

The compound results in increased cleavage of protein:
- Casp3, Parp1 (PMID 23396362)
- Casp12 (PMID 32443253)

The compound results in increased expression of protein modified form:
- Gsk3a, Gsk3b, Myc (PMID 24457827)

The compound results in increased expression of:
- Atf5 (PMID 25704077)
- Shc1 (PMID 24184494)

The compound affects the localization of protein alternative form:
- Bfar (PMID 34175335)

The compound results in increased stability of mRNA:
- Gclm (PMID 19328227)

The compound results in increased expression of protein alternative form:
- Nfe2l1 (PMID 32980394)

The compound results in increased degradation of mRNA:
- Nqo1 (PMID 18474416)

The compound results in decreased activity of protein:
- Pdpk1 (PMID 17520061)

The compound results in decreased degradation of protein:
- Trp53 (PMID 23396362)

Interactions in context:
- NFE2L1 alternative form affects the reaction [the compound results in increased expression of ABCC4 mRNA] (PMID 32980394)
- NFE2L1 alternative form affects the reaction [the compound results in increased expression of ABCC4 protein] (PMID 32980394)
- Glutathione inhibits the reaction [the compound results in increased expression of ACTA2 protein] (PMID 38703806)
- H3B-120 inhibits the reaction [the compound results in increased expression of ACTA2 protein] (PMID 38703806)
- METTL3 protein affects the reaction [the compound results in increased expression of ACTA2 protein] (PMID 39405678)
- [sodium the compound results in increased abundance of the compound] which results in increased expression of ACTA2 protein (PMID 31513886)
- Sodium Benzoate inhibits the reaction [the compound results in increased expression of ACTA2 protein] (PMID 38703806)
- Dietary Fats promotes the reaction [the compound results in increased expression of ACTG2 mRNA] (PMID 18296743)
- TRP53 protein affects the reaction [the compound results in increased expression of ACYP2 mRNA] (PMID 18929588)
- [the compound co-treated with Benzo(a)pyrene] results in decreased expression of ADAM12 mRNA (PMID 15894712)
- [the compound co-treated with Benzo(a)pyrene] results in decreased expression of ADAMTS16 mRNA (PMID 15894712)
- TRP53 protein affects the reaction [the compound results in decreased expression of ADAMTS4 mRNA] (PMID 18929588)
- TRP53 protein affects the reaction [the compound results in decreased expression of AGMAT mRNA] (PMID 18929588)
- [the compound co-treated with Benzo(a)pyrene] results in decreased expression of AHR mRNA (PMID 15894712)
- the compound promotes the reaction [AHR protein binds to CYP1A1 promoter] (PMID 15894712)
- TRP53 protein affects the reaction [the compound results in increased expression of AKR1C13 mRNA] (PMID 18929588)
- AKT1 protein modified form inhibits the reaction [the compound inhibits the reaction [INS1 protein results in increased uptake of Glucose]] (PMID 17520061)
- AKT1 protein modified form inhibits the reaction [the compound results in increased expression of and results in increased phosphorylation of TRP53 protein] (PMID 23396362)
- AKT1 protein modified form inhibits the reaction [the compound results in increased expression of CDKN1A protein] (PMID 23396362)
- AKT1 protein modified form inhibits the reaction [the compound results in increased phosphorylation of RPS6 protein] (PMID 23396362)
- the compound inhibits the reaction [INS1 protein results in increased phosphorylation of and results in increased activity of AKT1 protein] (PMID 17520061)
- NFKB1 protein affects the reaction [the compound results in increased phosphorylation of AKT1 protein] (PMID 23396362)
- PHLPP1 protein affects the reaction [NFKB1 protein affects the reaction [the compound results in increased phosphorylation of AKT1 protein]] (PMID 23396362)
- PIK3R1 gene mutant form inhibits the reaction [the compound results in increased phosphorylation of AKT1 protein] (PMID 20835880)
- TRP53 protein affects the reaction [the compound results in decreased expression of ALDH1A2 mRNA] (PMID 18929588)
- [the compound co-treated with Benzo(a)pyrene] results in increased expression of ALDH3A1 mRNA (PMID 15894712)
- APOE gene mutant form results in increased susceptibility to the compound (PMID 30376133)
- AQP9 protein results in increased susceptibility to the compound (PMID 19341753)
- AQP9 protein results in increased uptake of the compound (PMID 19341753)
- Sorbitol inhibits the reaction [AQP9 protein results in increased uptake of the compound] (PMID 19341753)
- TRP53 protein affects the reaction [the compound results in decreased expression of ARG2 mRNA] (PMID 18929588)
- [the compound co-treated with Benzo(a)pyrene] results in increased expression of ARL6IP5 mRNA (PMID 15894712)
- AS3MT protein affects the methylation of and affects the susceptibility to the compound (PMID 21934131)
- AS3MT results in decreased susceptibility to the compound (PMID 20423714)
- [the compound co-treated with Benzo(a)pyrene] results in decreased expression of ASPN mRNA (PMID 15894712)
- CALR protein affects the reaction [the compound results in increased expression of ATF4 protein] (PMID 32443253)
- CALR protein affects the reaction [the compound results in increased expression of BAX protein] (PMID 32443253)
- TRP53 protein affects the reaction [the compound results in decreased expression of BAX mRNA] (PMID 18929588)
- CALR protein affects the reaction [the compound results in decreased expression of BCL2 protein] (PMID 32443253)
- BECN1 protein affects the reaction [the compound results in decreased expression of CTSD protein] (PMID 34929507)
- BECN1 protein affects the reaction [the compound results in increased expression of SQSTM1 protein] (PMID 34929507)
- BECN1 protein affects the susceptibility to the compound (PMID 34929507)
- the compound inhibits the reaction [Dietary Fats results in decreased expression of BNIP3 mRNA] (PMID 30302732)
- TRP53 protein affects the reaction [the compound results in decreased expression of C1R mRNA] (PMID 18929588)
- TRP53 protein affects the reaction [the compound results in decreased expression of CABLES1 mRNA] (PMID 18929588)
- CALR protein affects the reaction [the compound results in increased cleavage of CASP12 protein] (PMID 32443253)
- CALR protein affects the reaction [the compound results in increased cleavage of CASP3 protein] (PMID 32443253)
- CALR protein affects the reaction [the compound results in increased expression of CAPN2 protein] (PMID 32443253)
- CALR protein affects the reaction [the compound results in increased expression of DDIT3 protein] (PMID 32443253)
- CALR protein affects the reaction [the compound results in increased expression of HSPA5 protein] (PMID 32443253)
- CALR protein affects the reaction [the compound results in increased phosphorylation of EIF2AK3 protein] (PMID 32443253)
- 2-(4-chlorophenoxy)-N-(4-(2-(4-chlorophenoxy)acetamido)cyclohexyl)acetamide inhibits the reaction [the compound results in increased activity of CASP3 protein] (PMID 35964836)
- acetyl-aspartyl-glutamyl-valyl-aspartal inhibits the reaction [the compound results in increased activity of CASP3 protein] (PMID 17520061)
- Cyclosporine inhibits the reaction [the compound results in increased activity of CASP3 protein] (PMID 35964836)
- ERO1A protein affects the reaction [the compound results in increased activity of CASP3 protein] (PMID 35964836)
- FBXW7 protein inhibits the reaction [the compound results in increased cleavage of CASP3 protein] (PMID 24457827)
- FBXW7 protein promotes the reaction [NFKB1 gene mutant form inhibits the reaction [the compound results in increased cleavage of CASP3 protein]] (PMID 24457827)
- MIR190A affects the reaction [NFKB1 protein affects the reaction [the compound results in increased cleavage of CASP3 protein]] (PMID 23396362)
- mitoquinone inhibits the reaction [NFE2L1 protein alternative form affects the reaction [the compound results in increased cleavage of CASP3 protein]] (PMID 32980394)
- MYC protein inhibits the reaction [NFKB1 gene mutant form inhibits the reaction [the compound results in increased cleavage of CASP3 protein]] (PMID 24457827)
- MYC protein promotes the reaction [the compound results in increased cleavage of CASP3 protein] (PMID 24457827)
- NFE2L1 alternative form affects the reaction [the compound results in increased cleavage of CASP3 protein] (PMID 32980394)
- NFKB1 protein affects the reaction [the compound results in increased cleavage of CASP3 protein] (PMID 23396362)
- PHLPP1 protein affects the reaction [NFKB1 protein affects the reaction [the compound results in increased cleavage of CASP3 protein]] (PMID 23396362)
- [sodium the compound results in increased abundance of the compound] which results in increased activity of CASP3 protein (PMID 34453993)
- TRP53 protein inhibits the reaction [the compound results in increased expression of CASP3 mRNA] (PMID 18929588)
- CAT protein inhibits the reaction [the compound results in increased expression of MIR21 mRNA] (PMID 22387281)
- CAT protein inhibits the reaction [the compound results in increased phosphorylation of and results in increased activity of MAPK1 protein] (PMID 14516795)
- CAT protein inhibits the reaction [the compound results in increased phosphorylation of and results in increased activity of MAPK3 protein] (PMID 14516795)
- CAT protein inhibits the reaction [the compound results in increased phosphorylation of and results in increased activity of RPS6KB1 protein] (PMID 14516795)
- CAT protein inhibits the reaction [the compound results in increased phosphorylation of MAPK1 protein] (PMID 22387281)
- CAT protein inhibits the reaction [the compound results in increased phosphorylation of MAPK3 protein] (PMID 22387281)
- CAT protein inhibits the reaction [the compound results in increased phosphorylation of RELA protein] (PMID 22387281)
- CAT protein results in decreased susceptibility to the compound (PMID 9548797)
- Tea inhibits the reaction [the compound results in decreased expression of CAT protein] (PMID 20096321)
- tyrphostin 25 inhibits the reaction [the compound results in increased phosphorylation of CAV1 protein] (PMID 14511371)
- tyrphostin 25 inhibits the reaction [the compound results in increased phosphorylation of CBL protein] (PMID 14511371)
- JUN mutant form inhibits the reaction [the compound results in increased expression of CCND1 mRNA] (PMID 19059425)
- TRP53 protein affects the reaction [the compound results in decreased expression of CCNG1 mRNA] (PMID 18929588)
- TRP53 protein affects the reaction [the compound results in increased expression of CD1D1 mRNA] (PMID 18929588)
- [the compound co-treated with Benzo(a)pyrene] results in decreased expression of CDK14 mRNA (PMID 15894712)
- METTL3 protein affects the reaction [the compound results in decreased expression of CDK6 protein] (PMID 39405678)
- METTL3 protein affects the reaction [the compound results in increased expression of CDKN1A protein] (PMID 39405678)
- NFKB1 protein affects the reaction [the compound results in increased expression of CDKN1A protein] (PMID 23396362)
- Sirolimus inhibits the reaction [the compound results in increased expression of CDKN1A protein] (PMID 23396362)

Compound: arsenite (MeSH C015001)
